Automatic matches of the figure's words to Homo sapiens gene names (unchecked): FAS, EGFR, TRPV1, FADD, CASP8, BAX, CASP3, CASP9, ATF4

Caption: Proposed model of the mechanisms of action of male M. pomifera extracts on ER-positive MCF-7 and T47D breast cancer cells. (1) Plant extract activates TRPV1, inducing calcium influx into cells. The elevated intracellular calcium triggers several apoptotic pathways, the mitochondria-mediated intrinsic pathway, extrinsic FAS-FADD and ERK-induced pathways, and ER-stress mediated pathway. (1a) The accumulation of Ca2+ into mitochondria causes the transient depolarization of mitochondrial membrane potential. As a result, the mitochondrial permeability transition pores (MPTPs) open and release cytochrome c (cyt c), leading to caspase activation, increasing proapoptotic proteins BAK/BAX, decreasing anti-apoptotic BCL-2, and leading to apoptosis. (1b) Calcium influx triggers the extrinsic pathway by activating FAS, FADD, caspase 8, and caspase 3, and leading to apoptosis. It may be that plant extracts activate the FAS/FADD pathway directly (2). (1c) TRPV1 also activates the epidermal growth factor receptor (EGFR), further activating ERK. Phosphorylated ERK then activates caspases by inducing mitochondrial intrinsic apoptosis. (1d) Plasma membrane TRPV1 activation and calcium influx lead to endoplasmic reticulum (ER) stress. ER TRPV1 becomes another source of calcium release in the cell. ER stress activates PERK, phosphorylated PERK (pPERK) activates ATF4, and ATF4 activates CHOP, leading to PERK-ATF4-CHOP-mediated apoptosis
Paper: TRPV1-Dependent Antiproliferative Activity of Dioecious Maclura pomifera Extracts in Estrogen Receptor-Positive Breast Cancer Cell Lines Involves Multiple Apoptotic Pathways. Mafia Mahabub Rumpa, et al. Int J Mol Sci. 2024 May;25(10). PMC11120667, F11
Pathway figure: Proposed model of the mechanisms of action of male M
